MNXR200211: reaction in the MetaNetX namespace

Reaction: acetyl-CoA + cucurbitacin E = 16-O-acetylcucurbitacin E + CoA
Mass and charge balanced.
Compounds:
- acetyl-CoA (MNXM1104266; chebi:57288), C23H34N7O17P3S, charge -4, SMILES CC(=O)SCCNC(=O)CCNC(=O)[C@H](O)C(C)(C)COP(=O)([O-])OP(=O)([O-])OC[C@H]1O[C@@H](N2C=NC3=C2N=CN=C3N)[C@H](O)[C@@H]1OP(=O)([O-])[O-]
- cucurbitacin E (MNXM1370991; chebi:3944), C32H44O8, charge 0, SMILES CC(=O)OC(C)(C)/C=C/C(=O)[C@](C)(O)[C@H]1[C@H](O)C[C@@]2(C)[C@@H]3CC=C4[C@@H](C=C(O)C(=O)C4(C)C)[C@]3(C)C(=O)C[C@]12C
- 16-O-acetylcucurbitacin E (MNXM1559974; metacycM:CPD-26258), C34H46O9, charge 0, SMILES CC(=O)O[C@@H]1C[C@@]2(C)[C@@H]3CC=C4[C@@H](C=C(O)C(=O)C4(C)C)[C@]3(C)C(=O)C[C@]2(C)[C@H]1[C@@](C)(O)C(=O)/C=C/C(C)(C)OC(C)=O
- CoA (MNXM727276; chebi:57287), C21H32N7O16P3S, charge -4, SMILES CC(C)(COP(=O)([O-])OP(=O)([O-])OC[C@H]1O[C@@H](N2C=NC3=C2N=CN=C3N)[C@H](O)[C@@H]1OP(=O)([O-])[O-])[C@@H](O)C(=O)NCCC(=O)NCCS
EC numbers: 2.3.1

The same reaction in each source database:
- MetaCyc RXN-23690: acetyl-CoA + cucurbitacin E => 16-O-acetylcucurbitacin E + coenzyme A
